Text mining of the figure suggests these Homo sapiens genes: TYK2, JAK1, STAT3, IL13, SOCS3, GAA, IL10RA, IL1B

Caption: Immune modulatory signaling in antigen-presenting cells (APCs) induced by binding of interleukin-10 (IL-10) to the IL-10 receptor. Activation of the IL-10/Janus kinase 1 (JAK1)/tyrosine kinase 2 (Tyk2)/signal transducer and activator of transcription 3 (STAT3) pathway in APCs results in the phosphorylation of STAT3 by the interleukin 10 receptor (IL-10R) complex and the subsequent translocation of STAT3 homodimers into the nucleus. There STAT3 homodimers bind to STAT-binding elements and drive the expression of STAT-3-responsive genes such as suppressor of cytokine signaling 3 (SOCS-3) and IL-1 receptor antagonist (IL-1RN): SOCS-3 efficiently inhibits mitogen-activated protein kinase (MAP kinase) activation, NFκB translocation into the nucleus, and the subsequent induction of pro-inflammatory gene expression, while the decoy protein IL-1RN suppresses pro-inflammatory signaling normally initiated by binding of IL-1β to its receptor. STAT3 activation also inhibits STAT6 activation and therefore the expression of IL-4/IL-13-responsive genes. By these events, IL-10 reduces the production of pro-inflammatory cytokines (IL-1β, IL-6, tumor necrosis factor alpha) and diminished expression of both major histocompatibility complex II and co-stimulatory molecules (CD80, CD83, CD86) on APCs. Black arrows: activation of the indicated signaling pathways, orange arrows: inhibition of the indicated signaling pathways, black dashed arrows: pathways normally induced by the indicated molecules that are inhibited in the presence of STAT3 activation. For more detailed information, see Section “.”
Paper: Induction of Interleukin-10 Producing Dendritic Cells As a Tool to Suppress Allergen-Specific T Helper 2 Responses. Stefan Schülke. Front Immunol. 2018;9:455. PMC5867300, Figure 1
Pathway figure: Immune modulatory signaling in antigen-presenting cells (APCs) induced by binding of interleukin-10 (IL-10) to the IL-10 receptor
